One subsystem of iSFxv_1172, a genome-scale metabolic model of Shigella flexneri 2002017: 298 reactions and 191 genes (part 1 of 2).

1. 1,2 diacylglycerol transport via flipping (periplasm to cytoplasm, n-C12:0)
   1,2-Diacyl-sn-glycerol (didodecanoyl, n-C12:0) [periplasm] -> 1,2-Diacyl-sn-glycerol (didodecanoyl, n-C12:0) [cytosol]

2. 1,2 diacylglycerol transport via flipping (periplasm to cytoplasm, n-C14:0)
   1,2-Diacyl-sn-glycerol (ditetradecanoyl, n-C14:0) [periplasm] -> 1,2-Diacyl-sn-glycerol (ditetradecanoyl, n-C14:0) [cytosol]

3. 1,2 diacylglycerol transport via flipping (periplasm to cytoplasm, n-C14:1)
   1,2-Diacyl-sn-glycerol (ditetradec-7-enoyl, n-C14:1) [periplasm] -> 1,2-Diacyl-sn-glycerol (ditetradec-7-enoyl, n-C14:1) [cytosol]

4. 1,2 diacylglycerol transport via flipping (periplasm to cytoplasm, n-C16:0)
   1,2-Diacyl-sn-glycerol (dihexadecanoyl, n-C16:0) [periplasm] -> 1,2-Diacyl-sn-glycerol (dihexadecanoyl, n-C16:0) [cytosol]

5. 1,2 diacylglycerol transport via flipping (periplasm to cytoplasm, n-C16:1)
   1,2-Diacyl-sn-glycerol (dihexadec-9-enoyl, n-C16:1) [periplasm] -> 1,2-Diacyl-sn-glycerol (dihexadec-9-enoyl, n-C16:1) [cytosol]

6. 1,2 diacylglycerol transport via flipping (periplasm to cytoplasm, n-C18:0)
   1,2-Diacyl-sn-glycerol (dioctadecanoyl, n-C18:0) [periplasm] -> 1,2-Diacyl-sn-glycerol (dioctadecanoyl, n-C18:0) [cytosol]

7. 1,2 diacylglycerol transport via flipping (periplasm to cytoplasm, n-C18:1)
   1,2-Diacyl-sn-glycerol (dioctadec-11-enoyl, n-C18:1) [periplasm] -> 1,2-Diacyl-sn-glycerol (dioctadec-11-enoyl, n-C18:1) [cytosol]

8. (R)-Propane-1,2-diol facilitated transport (periplasm)
   (R)-Propane-1,2-diol [periplasm] <-> (R)-Propane-1,2-diol [cytosol]

9. (S)-Propane-1,2-diol facilitated transport (periplasm)
   (S)-Propane-1,2-diol [periplasm] <-> (S)-Propane-1,2-diol [cytosol]

10. 1,4-alpha-D-glucan transport via ABC system (periplasm)
   1,4-alpha-D-glucan [periplasm] + ATP [cytosol] + H2O [cytosol] -> 1,4-alpha-D-glucan [cytosol] + ADP [cytosol] + H+ [cytosol] + Phosphate [cytosol]
   Genes: malE [SFxv_4547] and malF [SFxv_4548] and malG [SFxv_4549] and malK [SFxv_4546]

11. 2,3-diaminopropionate transport in via proton symport
   2,3-diaminopropionate [periplasm] + H+ [periplasm] -> 2,3-diaminopropionate [cytosol] + H+ [cytosol]

12. 2-Acyl-sn-glycero-3-phosphatidate (n-C12:0) transporter via facilitated diffusion (periplasm)
   2-dodecanoyl-sn-glycerol 3-phosphate [periplasm] -> 2-dodecanoyl-sn-glycerol 3-phosphate [cytosol]
   Genes: lplT [SFxv_3120]

13. 2-Acyl-sn-glycero-3-phosphatidate (n-C14:0) transporter via facilitated diffusion (periplasm)
   2-tetradecanoyl-sn-glycerol 3-phosphate [periplasm] -> 2-tetradecanoyl-sn-glycerol 3-phosphate [cytosol]
   Genes: lplT [SFxv_3120]

14. 2-Acyl-sn-glycero-3-phosphatidate (n-C14:1) transporter via facilitated diffusion (periplasm)
   2-tetradec-7-enoyl-sn-glycerol 3-phosphate [periplasm] -> 2-tetradec-7-enoyl-sn-glycerol 3-phosphate [cytosol]
   Genes: lplT [SFxv_3120]

15. 2-Acyl-sn-glycero-3-phosphatidate (n-C16:0) transporter via facilitated diffusion (periplasm)
   2-hexadecanoyl-sn-glycerol 3-phosphate [periplasm] -> 2-hexadecanoyl-sn-glycerol 3-phosphate [cytosol]
   Genes: lplT [SFxv_3120]

16. 2-Acyl-sn-glycero-3-phosphatidate (n-C16:1) transporter via facilitated diffusion (periplasm)
   2-hexadec-9-enoyl-sn-glycerol 3-phosphate [periplasm] -> 2-hexadec-9-enoyl-sn-glycerol 3-phosphate [cytosol]
   Genes: lplT [SFxv_3120]

17. 2-Acyl-sn-glycero-3-phosphatidate (n-C18:0) transporter via facilitated diffusion (periplasm)
   2-octadecanoyl-sn-glycerol 3-phosphate [periplasm] -> 2-octadecanoyl-sn-glycerol 3-phosphate [cytosol]
   Genes: lplT [SFxv_3120]

18. 2-Acyl-sn-glycero-3-phosphatidate (n-C18:1) transporter via facilitated diffusion (periplasm)
   2-octadec-11-enoyl-sn-glycerol 3-phosphate [periplasm] -> 2-octadec-11-enoyl-sn-glycerol 3-phosphate [cytosol]
   Genes: lplT [SFxv_3120]

19. 2-Acyl-sn-glycero-3-phosphoethanolamine (n-C12:0) transporter via facilitated diffusion (periplasm)
   2-Acyl-sn-glycero-3-phosphoethanolamine (n-C12:0) [periplasm] -> 2-Acyl-sn-glycero-3-phosphoethanolamine (n-C12:0) [cytosol]
   Genes: lplT [SFxv_3120]

20. 2-Acyl-sn-glycero-3-phosphoethanolamine (n-C14:0) transporter via facilitated diffusion (periplasm)
   2-Acyl-sn-glycero-3-phosphoethanolamine (n-C14:0) [periplasm] -> 2-Acyl-sn-glycero-3-phosphoethanolamine (n-C14:0) [cytosol]
   Genes: lplT [SFxv_3120]

21. 2-Acyl-sn-glycero-3-phosphoethanolamine (n-C14:1) transporter via facilitated diffusion (periplasm)
   2-Acyl-sn-glycero-3-phosphoethanolamine (n-C14:1) [periplasm] -> 2-Acyl-sn-glycero-3-phosphoethanolamine (n-C14:1) [cytosol]
   Genes: lplT [SFxv_3120]

22. 2-Acyl-sn-glycero-3-phosphoethanolamine (n-C16:0) transporter via facilitated diffusion (periplasm)
   2-Acyl-sn-glycero-3-phosphoethanolamine (n-C16:0) [periplasm] -> 2-Acyl-sn-glycero-3-phosphoethanolamine (n-C16:0) [cytosol]
   Genes: lplT [SFxv_3120]

23. 2-Acyl-sn-glycero-3-phosphoethanolamine (n-C16:1) transporter via facilitated diffusion (periplasm)
   2-Acyl-sn-glycero-3-phosphoethanolamine (n-C16:1) [periplasm] -> 2-Acyl-sn-glycero-3-phosphoethanolamine (n-C16:1) [cytosol]
   Genes: lplT [SFxv_3120]

24. 2-Acyl-sn-glycero-3-phosphoethanolamine (n-C18:0) transporter via facilitated diffusion (periplasm)
   2-Acyl-sn-glycero-3-phosphoethanolamine (n-C18:0) [periplasm] -> 2-Acyl-sn-glycero-3-phosphoethanolamine (n-C18:0) [cytosol]
   Genes: lplT [SFxv_3120]

25. 2-Acyl-sn-glycero-3-phosphoethanolamine (n-C18:1) transporter via facilitated diffusion (periplasm)
   2-Acyl-sn-glycero-3-phosphoethanolamine (n-C18:1) [periplasm] -> 2-Acyl-sn-glycero-3-phosphoethanolamine (n-C18:1) [cytosol]
   Genes: lplT [SFxv_3120]

26. 2-Acyl-sn-glycero-3-phosphoglycerol (n-C12:0) transporter via facilitated diffusion (periplasm)
   2-Acyl-sn-glycero-3-phosphoglycerol (n-C12:0) [periplasm] -> 2-Acyl-sn-glycero-3-phosphoglycerol (n-C12:0) [cytosol]
   Genes: lplT [SFxv_3120]

27. 2-Acyl-sn-glycero-3-phosphoglycerol (n-C14:0) transporter via facilitated diffusion (periplasm)
   2-Acyl-sn-glycero-3-phosphoglycerol (n-C14:0) [periplasm] -> 2-Acyl-sn-glycero-3-phosphoglycerol (n-C14:0) [cytosol]
   Genes: lplT [SFxv_3120]

28. 2-Acyl-sn-glycero-3-phosphoglycerol (n-C14:1) transporter via facilitated diffusion (periplasm)
   2-Acyl-sn-glycero-3-phosphoglycerol (n-C14:1) [periplasm] -> 2-Acyl-sn-glycero-3-phosphoglycerol (n-C14:1) [cytosol]
   Genes: lplT [SFxv_3120]

29. 2-Acyl-sn-glycero-3-phosphoglycerol (n-C16:0) transporter via facilitated diffusion (periplasm)
   2-Acyl-sn-glycero-3-phosphoglycerol (n-C16:0) [periplasm] -> 2-Acyl-sn-glycero-3-phosphoglycerol (n-C16:0) [cytosol]
   Genes: lplT [SFxv_3120]

30. 2-Acyl-sn-glycero-3-phosphoglycerol (n-C16:1) transporter via facilitated diffusion (periplasm)
   2-Acyl-sn-glycero-3-phosphoglycerol (n-C16:1) [periplasm] -> 2-Acyl-sn-glycero-3-phosphoglycerol (n-C16:1) [cytosol]
   Genes: lplT [SFxv_3120]

31. 2-Acyl-sn-glycero-3-phosphoglycerol (n-C18:0) transporter via facilitated diffusion (periplasm)
   2-Acyl-sn-glycero-3-phosphoglycerol (n-C18:0) [periplasm] -> 2-Acyl-sn-glycero-3-phosphoglycerol (n-C18:0) [cytosol]
   Genes: lplT [SFxv_3120]

32. 2-Acyl-sn-glycero-3-phosphoglycerol (n-C18:1) transporter via facilitated diffusion (periplasm)
   2-Acyl-sn-glycero-3-phosphoglycerol (n-C18:1) [periplasm] -> 2-Acyl-sn-glycero-3-phosphoglycerol (n-C18:1) [cytosol]
   Genes: lplT [SFxv_3120]

33. 5-Methylthio-D-ribose transport via proton symport (periplasm)
   5-Methylthio-D-ribose [cytosol] + H+ [cytosol] -> 5-Methylthio-D-ribose [periplasm] + H+ [periplasm]

34. 3-hydroxypropionate transport via proton symport (periplasm)
   3-Hydroxypropanoate [cytosol] + H+ [cytosol] -> 3-Hydroxypropanoate [periplasm] + H+ [periplasm]

35. Acetaldehyde reversible transport (periplasm)
   Acetaldehyde [periplasm] <-> Acetaldehyde [cytosol]
   Genes: none (spontaneous)

36. N-Acetyl-D-glucosamine transport via PEP:Pyr PTS  (periplasm)
   N-Acetyl-D-glucosamine [periplasm] + Phosphoenolpyruvate [cytosol] -> N-Acetyl-D-glucosamine 6-phosphate [cytosol] + Pyruvate [cytosol]
   Genes: (crr [SFxv_2721] and ptsG [SFxv_1257] and ptsH [SFxv_2719] and ptsI [SFxv_2720]) or (nagE [SFxv_0679] and ptsH [SFxv_2719] and ptsI [SFxv_2720])

37. Pyruvate reversible transport via proton symport (periplasm)
   H+ [periplasm] + Pyruvate [periplasm] <-> H+ [cytosol] + Pyruvate [cytosol]

38. N-acetyl-D-mannosamine transport via PTS  (periplasm)
   N-Acetyl-D-mannosamine [periplasm] + Phosphoenolpyruvate [cytosol] -> N-Acetyl-D-mannosamine 6-phosphate [cytosol] + Pyruvate [cytosol]
   Genes: manX [SFxv_1598] and manY [SFxv_1597] and manZ [SFxv_1596] and ptsH [SFxv_2719] and ptsI [SFxv_2720]

39. N-acetylmuramate transport via PEP:Pyr PTS (periplasm)
   N-Acetylmuramate [periplasm] + Phosphoenolpyruvate [cytosol] -> N-acetylmuramate 6-phosphate [cytosol] + Pyruvate [cytosol]
   Genes: crr [SFxv_2721] and murP [SFxv_2734] and ptsH [SFxv_2719] and ptsI [SFxv_2720]

40. Adenosine transport in via proton symport (periplasm)
   Adenosine [periplasm] + H+ [periplasm] -> Adenosine [cytosol] + H+ [cytosol]
   Genes: nupG [SFxv_3242] or nupC [SFxv_2705]

41. Adenosylcobalamin transport via ABC system (periplasm)
   Adenosylcobalamin [periplasm] + ATP [cytosol] + H2O [cytosol] -> Adenosylcobalamin [cytosol] + ADP [cytosol] + H+ [cytosol] + Phosphate [cytosol]
   Genes: btuC [SFxv_1703] and btuD [SFxv_1705] and btuF [SFxv_0158]

42. N-acetylneuraminate proton symport (periplasm)
   N-Acetylneuraminate [periplasm] + H+ [periplasm] -> N-Acetylneuraminate [cytosol] + H+ [cytosol]
   Genes: nanT [SFxv_3572]

43. O-Acetyl-L-serine export via facilitated transport
   O-Acetyl-L-serine [cytosol] -> O-Acetyl-L-serine [periplasm]
   Genes: eamB [SFxv_2897] or eamA [SFxv_1751]

44. Acetate reversible transport via proton symport (periplasm)
   Acetate [periplasm] + H+ [periplasm] <-> Acetate [cytosol] + H+ [cytosol]

45. Na+/Acetate symport (periplasm)
   Acetate [periplasm] + Sodium [periplasm] -> Acetate [cytosol] + Sodium [cytosol]
   Genes: actP [SFxv_4504]

46. Adenine transport via proton symport (reversible) (periplasm)
   Adenine [periplasm] + H+ [periplasm] <-> Adenine [cytosol] + H+ [cytosol]
   Genes: yicE [SFxv_4022] or yieG [SFxv_4072]

47. 2-oxoglutarate reversible transport via symport (periplasm)
   2-Oxoglutarate [periplasm] + H+ [periplasm] <-> 2-Oxoglutarate [cytosol] + H+ [cytosol]
   Genes: kgtP [SFxv_2906]

48. L-alanine transport in via proton symport (periplasm)
   L-Alanine [periplasm] + H+ [periplasm] <-> L-Alanine [cytosol] + H+ [cytosol]

49. D-alanyl-D-alanine (DalaDala) transport via ABC system (periplasm)
   D-Alanyl-D-alanine [periplasm] + ATP [cytosol] + H2O [cytosol] -> ADP [cytosol] + D-Alanyl-D-alanine [cytosol] + H+ [cytosol] + Phosphate [cytosol]
   Genes: dppA [SFxv_3902] and dppB [SFxv_3900] and dppC [SFxv_3899] and dppD [SFxv_3898] and dppF [SFxv_3897]

50. Arbutin transport via PEP:Pyr PTS (periplasm)
   Arbutin [periplasm] + Phosphoenolpyruvate [cytosol] -> Arbutin 6-phosphate [cytosol] + Pyruvate [cytosol]
   Genes: bglF [SFxv_4068] and ptsH [SFxv_2719] and ptsI [SFxv_2720]

51. L-alanine transport via ABC system (periplasm)
   L-Alanine [periplasm] + ATP [cytosol] + H2O [cytosol] -> ADP [cytosol] + L-Alanine [cytosol] + H+ [cytosol] + Phosphate [cytosol]
   Genes: livF [SFxv_3788] and livG [SFxv_3789] and livH [SFxv_3791] and livJ [SFxv_3794] and livM [SFxv_3790]

52. L-alanine transport in via proton symport (periplasm)
   L-Alanine [periplasm] + H+ [periplasm] -> L-Alanine [cytosol] + H+ [cytosol]
   Genes: cycA [SFxv_4667]

53. L-ascorbate transport via PEP:Pyr PTS (periplasm)
   L-Ascorbate [periplasm] + Phosphoenolpyruvate [cytosol] -> L-ascorbate-6-phosphate [cytosol] + Pyruvate [cytosol]
   Genes: ptsH [SFxv_2719] and ptsI [SFxv_2720] and ulaC [SFxv_4741] and ulaB [SFxv_4740] and ulaA [SFxv_4739]

54. Biotin transport via proton symport (periplasm)
   Biotin [periplasm] + H+ [periplasm] -> Biotin [cytosol] + H+ [cytosol]

55. Butanesulfonate transport via ABC system (periplasm)
   ATP [cytosol] + Butanesulfonate [periplasm] + H2O [cytosol] -> ADP [cytosol] + Butanesulfonate [cytosol] + H+ [cytosol] + Phosphate [cytosol]
   Genes: tauA [SFxv_0267] and tauB [SFxv_0266] and tauC [SFxv_0265]

56. L-asparagine transport via ABC system (periplasm)
   L-Asparagine [periplasm] + ATP [cytosol] + H2O [cytosol] -> ADP [cytosol] + L-Asparagine [cytosol] + H+ [cytosol] + Phosphate [cytosol]

57. Arsenite efflux via ATP hydrolysis (periplasm), EC 3.6.3.16
   Arsenite [cytosol] + ATP [cytosol] + H2O [cytosol] -> ADP [cytosol] + Arsenite [periplasm] + H+ [cytosol] + Phosphate [cytosol]
   Genes: SFxv_3853

58. Cobinamide transport via ABC system (uptake, periplasm), EC 3.6.3.33
   ATP [cytosol] + Cobinamide [periplasm] + H2O [cytosol] -> ADP [cytosol] + Cobinamide [cytosol] + H+ [cytosol] + Phosphate [cytosol]
   Genes: btuC [SFxv_1703] and btuD [SFxv_1705] and btuF [SFxv_0158]

59. Cob(1)alamin transport via ABC system (periplasm), EC 3.6.3.33
   ATP [cytosol] + Cob(I)alamin [periplasm] + H2O [cytosol] -> ADP [cytosol] + Cob(I)alamin [cytosol] + H+ [cytosol] + Phosphate [cytosol]
   Genes: btuC [SFxv_1703] and btuD [SFxv_1705] and btuF [SFxv_0158]

60. L-aspartate transport via ABC system (periplasm), EC 3.6.3.21
   L-Aspartate [periplasm] + ATP [cytosol] + H2O [cytosol] -> ADP [cytosol] + L-Aspartate [cytosol] + H+ [cytosol] + Phosphate [cytosol]
   Genes: gltI [SFxv_0693] and gltJ [SFxv_0694] and gltK [SFxv_0695] and gltL [SFxv_0696]

61. L-aspartate transport in via proton symport (periplasm)
   L-Aspartate [periplasm] + H+ [periplasm] <-> L-Aspartate [cytosol] + H+ [cytosol]

62. Aspartate transport via proton symport (2 H) (periplasm)
   L-Aspartate [periplasm] + 2 H+ [periplasm] -> L-Aspartate [cytosol] + 2 H+ [cytosol]
   Genes: dctA [SFxv_3881]

63. L-asparate transport via proton symport (3 H) (periplasm)
   L-Aspartate [periplasm] + 3 H+ [periplasm] -> L-Aspartate [cytosol] + 3 H+ [cytosol]
   Genes: dcuA [SFxv_4681] or dcuB [SFxv_4474]

64. L-aspartate transport in via proton symport (periplasm)
   L-Aspartate [periplasm] + H+ [periplasm] -> L-Aspartate [cytosol] + H+ [cytosol]
   Genes: gltP [SFxv_4514]

65. Beta-alanine transport in via proton symport (periplasm)
   Beta-Alanine [periplasm] + H+ [periplasm] -> Beta-Alanine [cytosol] + H+ [cytosol]
   Genes: cycA [SFxv_4667]

66. Citrate transport out via proton antiport (periplasm)
   Citrate [cytosol] + H+ [periplasm] -> Citrate [periplasm] + H+ [cytosol]

67. L-Cysteinylglycine (Cys-Gly) transport via ABC system (periplasm)
   ATP [cytosol] + Cys Gly [periplasm] + H2O [cytosol] -> ADP [cytosol] + Cys Gly [cytosol] + H+ [cytosol] + Phosphate [cytosol]
   Genes: dppA [SFxv_3902] and dppB [SFxv_3900] and dppC [SFxv_3899] and dppD [SFxv_3898] and dppF [SFxv_3897]

68. Choline transport via ABC system (periplasm)
   ATP [cytosol] + Choline [periplasm] + H2O [cytosol] -> ADP [cytosol] + Choline [cytosol] + H+ [cytosol] + Phosphate [cytosol]
   Genes: yehW [SFxv_2444] and yehX [SFxv_2445] and yehY [SFxv_2446] and osmF [SFxv_2447]

69. Chitobiose transport via PEP:Pyr PTS (periplasm)
   N,N'-diacetylchitobiose [periplasm] + Phosphoenolpyruvate [cytosol] -> Diacetylchitobiose-6-phosphate [cytosol] + Pyruvate [cytosol]
   Genes: ptsI [SFxv_2720]

70. L-carnitine transport via ABC system (periplasm)
   ATP [cytosol] + L-Carnitine [periplasm] + H2O [cytosol] -> ADP [cytosol] + L-Carnitine [cytosol] + H+ [cytosol] + Phosphate [cytosol]
   Genes: proV [SFxv_2967] and proW [SFxv_2968] and proX [SFxv_2969]

71. L-carnitine outward transport (H+ antiport)
   L-Carnitine [periplasm] + H+ [periplasm] <-> L-Carnitine [cytosol] + H+ [cytosol]
   Genes: proP [SFxv_4486]

72. Carnitine/butyrobetaine antiporter (periplasm)
   L-Carnitine [periplasm] + Gamma-butyrobetaine [cytosol] -> L-Carnitine [cytosol] + Gamma-butyrobetaine [periplasm]
   Genes: caiT [SFxv_0038]

73. Crotonobetaine transport via ABC system (periplasm)
   ATP [cytosol] + Crotonobetaine [periplasm] + H2O [cytosol] -> ADP [cytosol] + Crotonobetaine [cytosol] + H+ [cytosol] + Phosphate [cytosol]
   Genes: proV [SFxv_2967] and proW [SFxv_2968] and proX [SFxv_2969]

74. Cronobetaine outward transport (H+ antiport)
   Crotonobetaine [periplasm] + H+ [periplasm] <-> Crotonobetaine [cytosol] + H+ [cytosol]
   Genes: proP [SFxv_4486]

75. CO2 transporter via diffusion (periplasm)
   CO2 [periplasm] <-> CO2 [cytosol]
   Genes: none (spontaneous)

76. Coprogen transport via ABC system (periplasm)
   ATP [cytosol] + Coprogen [periplasm] + H2O [cytosol] -> ADP [cytosol] + Coprogen [cytosol] + H+ [cytosol] + Phosphate [cytosol]
   Genes: fhuB [SFxv_0153] and fhuC [SFxv_0151] and fhuD [SFxv_0152]

77. D-cysteine uptake via ABC system (periplasm)
   ATP [cytosol] + D-Cysteine [periplasm] + H2O [cytosol] -> ADP [cytosol] + D-Cysteine [cytosol] + H+ [cytosol] + Phosphate [cytosol]

78. Cytidine transport in via proton symport (periplasm)
   Cytidine [periplasm] + H+ [periplasm] -> Cytidine [cytosol] + H+ [cytosol]
   Genes: nupC [SFxv_2705] or nupG [SFxv_3242]

79. D-alanine transport in via proton symport (periplasm)
   D-Alanine [periplasm] + H+ [periplasm] -> D-Alanine [cytosol] + H+ [cytosol]
   Genes: cycA [SFxv_4667]

80. M-diaminopimelic acid ABC transport (periplasm)
   Meso-2,6-Diaminoheptanedioate [periplasm] + ATP [cytosol] + H2O [cytosol] -> Meso-2,6-Diaminoheptanedioate [cytosol] + ADP [cytosol] + H+ [cytosol] + Phosphate [cytosol]

81. D-lactate transport via proton symport (periplasm)
   H+ [periplasm] + D-Lactate [periplasm] <-> H+ [cytosol] + D-Lactate [cytosol]
   Genes: lldP [SFxv_3970] or glcA [SFxv_3308]

82. Deoxyadenosine transport in via proton symport (periplasm)
   Deoxyadenosine [periplasm] + H+ [periplasm] -> Deoxyadenosine [cytosol] + H+ [cytosol]
   Genes: nupG [SFxv_3242] or nupC [SFxv_2705]

83. Deoxycytidine transport in via proton symport (periplasm)
   Deoxycytidine [periplasm] + H+ [periplasm] -> Deoxycytidine [cytosol] + H+ [cytosol]
   Genes: nupC [SFxv_2705] or nupG [SFxv_3242]

84. Deoxyinosine transport in via proton symport (periplasm)
   Deoxyinosine [periplasm] + H+ [periplasm] -> Deoxyinosine [cytosol] + H+ [cytosol]
   Genes: nupG [SFxv_3242]

85. Deoxyguanosine transport in via proton symport (periplasm)
   Deoxyguanosine [periplasm] + H+ [periplasm] -> Deoxyguanosine [cytosol] + H+ [cytosol]
   Genes: nupG [SFxv_3242]

86. Dimethyl sulfoxide transport via diffusion (periplasm)
   Dimethyl sulfoxide [periplasm] <-> Dimethyl sulfoxide [cytosol]
   Genes: none (spontaneous)

87. Dihydroxyacetone transport via facilitated diffusion (periplasm)
   Dihydroxyacetone [periplasm] <-> Dihydroxyacetone [cytosol]

88. D-serine transport in via proton symport (periplasm)
   H+ [periplasm] + D-Serine [periplasm] -> H+ [cytosol] + D-Serine [cytosol]
   Genes: cycA [SFxv_4667]

89. Deoxyuridine transport in via proton symport (periplasm)
   Deoxyuridine [periplasm] + H+ [periplasm] -> Deoxyuridine [cytosol] + H+ [cytosol]
   Genes: nupG [SFxv_3242] or nupC [SFxv_2705]

90. Formaldehyde transport via diffusion (periplasm)
   Formaldehyde [periplasm] <-> Formaldehyde [cytosol]
   Genes: none (spontaneous)

91. Ethanolamine transport in via proton symport
   Ethanolamine [periplasm] + H+ [periplasm] -> Ethanolamine [cytosol] + H+ [cytosol]

92. Ethanol reversible transport via diffusion (periplasm)
   Ethanol [periplasm] <-> Ethanol [cytosol]
   Genes: none (spontaneous)

93. Fructose-6-phosphate transport via phosphate antiport (periplasm)
   D-Fructose 6-phosphate [periplasm] + 2 Phosphate [cytosol] -> D-Fructose 6-phosphate [cytosol] + 2 Phosphate [periplasm]
   Genes: uhpT [SFxv_4127]

94. Fumarate transport via proton symport (3 H) (periplasm)
   Fumarate [periplasm] + 3 H+ [periplasm] -> Fumarate [cytosol] + 3 H+ [cytosol]
   Genes: dcuA [SFxv_4681] or dcuB [SFxv_4474] or dcuC [SFxv_0726]

95. Enterochelin transport (secretion)
   Enterochelin [cytosol] + H+ [periplasm] -> Enterochelin [periplasm] + H+ [cytosol]
   Genes: entS [SFxv_0558]

96. Sn-glycerol-3-phosphocholine transport via ABC system (periplasm)
   ATP [cytosol] + Sn-Glycero-3-phosphocholine [periplasm] + H2O [cytosol] -> ADP [cytosol] + Sn-Glycero-3-phosphocholine [cytosol] + H+ [cytosol] + Phosphate [cytosol]
   Genes: ugpA [SFxv_3786] and ugpB [SFxv_3787] and ugpC [SFxv_3784] and ugpE [SFxv_3785]

97. Sn-glycerol-3-phosphoethanolamine transport via ABC system (periplasm)
   ATP [cytosol] + Sn-Glycero-3-phosphoethanolamine [periplasm] + H2O [cytosol] -> ADP [cytosol] + Sn-Glycero-3-phosphoethanolamine [cytosol] + H+ [cytosol] + Phosphate [cytosol]
   Genes: ugpA [SFxv_3786] and ugpB [SFxv_3787] and ugpC [SFxv_3784] and ugpE [SFxv_3785]

98. Sn-glycerol-3-phosphoglycerol transport via ABC system (periplasm)
   ATP [cytosol] + Glycerophosphoglycerol [periplasm] + H2O [cytosol] -> ADP [cytosol] + Glycerophosphoglycerol [cytosol] + H+ [cytosol] + Phosphate [cytosol]
   Genes: ugpA [SFxv_3786] and ugpB [SFxv_3787] and ugpC [SFxv_3784] and ugpE [SFxv_3785]

99. Sn-glycerol-3-phosphoethanolamine transport via ABC system (periplasm)
   ATP [cytosol] + Sn-Glycero-3-phospho-1-inositol [periplasm] + H2O [cytosol] -> ADP [cytosol] + Sn-Glycero-3-phospho-1-inositol [cytosol] + H+ [cytosol] + Phosphate [cytosol]
   Genes: ugpA [SFxv_3786] and ugpB [SFxv_3787] and ugpC [SFxv_3784] and ugpE [SFxv_3785]

100. Sn-glycerol-3-phosphoserine transport via ABC system (periplasm)
   ATP [cytosol] + Glycerophosphoserine [periplasm] + H2O [cytosol] -> ADP [cytosol] + Glycerophosphoserine [cytosol] + H+ [cytosol] + Phosphate [cytosol]
   Genes: ugpA [SFxv_3786] and ugpB [SFxv_3787] and ugpC [SFxv_3784] and ugpE [SFxv_3785]

101. D-fructuronate transport via proton symport, reversible (periplasm)
   D-Fructuronate [periplasm] + H+ [periplasm] <-> D-Fructuronate [cytosol] + H+ [cytosol]
   Genes: gntP [SFxv_4582]

102. Fructose transport via PEP:Pyr PTS (f6p generating) (periplasm)
   D-Fructose [periplasm] + Phosphoenolpyruvate [cytosol] -> D-Fructose 6-phosphate [cytosol] + Pyruvate [cytosol]
   Genes: manX [SFxv_1598] and manY [SFxv_1597] and manZ [SFxv_1596] and ptsH [SFxv_2719] and ptsI [SFxv_2720]

103. D-fructose transport via PEP:Pyr PTS (periplasm)
   D-Fructose [periplasm] + Phosphoenolpyruvate [cytosol] -> D-Fructose 1-phosphate [cytosol] + Pyruvate [cytosol]
   Genes: fruA [SFxv_2485] and fruB [SFxv_2487] and ptsH [SFxv_2719] and ptsI [SFxv_2720]

104. L-fucose transport via proton symport (periplasm)
   L-Fucose [periplasm] + H+ [periplasm] <-> L-Fucose [cytosol] + H+ [cytosol]
   Genes: fucP [SFxv_3088]

105. Fumarate transport via proton symport (2 H) (periplasm)
   Fumarate [periplasm] + 2 H+ [periplasm] -> Fumarate [cytosol] + 2 H+ [cytosol]
   Genes: dctA [SFxv_3881]

106. Aerobactin transport via ABC system (periplasm)
   Aerobactin [periplasm] + ATP [cytosol] + H2O [cytosol] -> ADP [cytosol] + Aerobactin [cytosol] + H+ [cytosol] + Phosphate [cytosol]
   Genes: fhuB [SFxv_0153] and fhuC [SFxv_0151] and fhuD [SFxv_0152]

107. Glucose-6-phosphate transport via phosphate antiport (periplasm)
   D-Glucose 6-phosphate [periplasm] + 2 Phosphate [cytosol] -> D-Glucose 6-phosphate [cytosol] + 2 Phosphate [periplasm]
   Genes: uhpT [SFxv_4127]

108. L-galactonate transport via proton symport (periplasm)
   L-Galactonate [periplasm] + H+ [periplasm] -> L-Galactonate [cytosol] + H+ [cytosol]
   Genes: yjjL [SFxv_4781]

109. Galactitol transport via PEP:Pyr PTS (periplasm)
   Galactitol [periplasm] + Phosphoenolpyruvate [cytosol] -> Galactitol 1-phosphate [cytosol] + Pyruvate [cytosol]
   Genes: gatA [SFxv_2385] and gatB [SFxv_2384] and gatC [SFxv_2383] and ptsH [SFxv_2719] and ptsI [SFxv_2720]

110. D-galacturonate transport via proton symport, reversible (periplasm)
   D-Galacturonate [periplasm] + H+ [periplasm] <-> D-Galacturonate [cytosol] + H+ [cytosol]
   Genes: exuT [SFxv_3440]

111. D-galactonate transport via proton symport (periplasm)
   D-Galactonate [periplasm] + H+ [periplasm] -> D-Galactonate [cytosol] + H+ [cytosol]
   Genes: dgoT [SFxv_4101]

112. D-galactose transport via ABC system (periplasm), EC 3.6.3.17
   ATP [cytosol] + D-Galactose [periplasm] + H2O [cytosol] -> ADP [cytosol] + D-Galactose [cytosol] + H+ [cytosol] + Phosphate [cytosol]
   Genes: mglA [SFxv_2466] and mglB [SFxv_2467] and mglC [SFxv_2465]

113. D-galactose transport in via proton symport (periplasm)
   D-Galactose [periplasm] + H+ [periplasm] -> D-Galactose [cytosol] + H+ [cytosol]
   Genes: galP [SFxv_3215]

114. D-galactarte transport via proton symport, reversible (periplasm)
   D-Galactarate [periplasm] + H+ [periplasm] <-> D-Galactarate [cytosol] + H+ [cytosol]
   Genes: gudP [SFxv_3074] or garP [SFxv_3474]

115. D-Glucosamine 6-phosphate transport via phosphate antiport (periplasm)
   D-Glucosamine 6-phosphate [periplasm] + 2 Phosphate [cytosol] -> D-Glucosamine 6-phosphate [cytosol] + 2 Phosphate [periplasm]
   Genes: uhpT [SFxv_4127]

116. D-glucosamine transport via PEP:Pyr PTS (periplasm)
   D-Glucosamine [periplasm] + Phosphoenolpyruvate [cytosol] -> D-Glucosamine 6-phosphate [cytosol] + Pyruvate [cytosol]
   Genes: manX [SFxv_1598] and manY [SFxv_1597] and manZ [SFxv_1596] and ptsH [SFxv_2719] and ptsI [SFxv_2720]

117. L-glutamine transport via ABC system (periplasm), EC 3.6.3.21
   ATP [cytosol] + L-Glutamine [periplasm] + H2O [cytosol] -> ADP [cytosol] + L-Glutamine [cytosol] + H+ [cytosol] + Phosphate [cytosol]
   Genes: glnH [SFxv_0830] and glnP [SFxv_0829] and glnQ [SFxv_0828]

118. L-glutamate transport via ABC system (periplasm), EC 3.6.3.21
   ATP [cytosol] + L-Glutamate [periplasm] + H2O [cytosol] -> ADP [cytosol] + L-Glutamate [cytosol] + H+ [cytosol] + Phosphate [cytosol]
   Genes: gltI [SFxv_0693] and gltJ [SFxv_0694] and gltK [SFxv_0695] and gltL [SFxv_0696]

119. 4-aminobutyrate/glutamate antiport (periplasm)
   4-Aminobutanoate [cytosol] + L-Glutamate [periplasm] <-> 4-Aminobutanoate [periplasm] + L-Glutamate [cytosol]
   Genes: gadC [SFxv_1943]

120. 4-aminobutyrate transport in via proton symport (periplasm)
   4-Aminobutanoate [periplasm] + H+ [periplasm] -> 4-Aminobutanoate [cytosol] + H+ [cytosol]
   Genes: gabP [SFxv_2949]

121. L-glutamate transport via proton symport, reversible (periplasm)
   L-Glutamate [periplasm] + H+ [periplasm] <-> L-Glutamate [cytosol] + H+ [cytosol]
   Genes: gltP [SFxv_4514]

122. Na+/glutamate symport (periplasm)
   L-Glutamate [periplasm] + Sodium [periplasm] -> L-Glutamate [cytosol] + Sodium [cytosol]
   Genes: gltS [SFxv_4021]

123. Glyceraldehyde facilitated diffusion (periplasm)
   D-Glyceraldehyde [periplasm] <-> D-Glyceraldehyde [cytosol]
   Genes: glpF [SFxv_4366]

124. D-gluconate transport via proton symport, reversible (periplasm)
   D-Gluconate [periplasm] + H+ [periplasm] <-> D-Gluconate [cytosol] + H+ [cytosol]
   Genes: gntP [SFxv_4582] or gntU [SFxv_3775] or gntT [SFxv_3754]

125. Glycine betaine transport via ABC system (periplasm)
   ATP [cytosol] + Glycine betaine [periplasm] + H2O [cytosol] -> ADP [cytosol] + Glycine betaine [cytosol] + H+ [cytosol] + Phosphate [cytosol]
   Genes: yehW [SFxv_2444] and yehX [SFxv_2445] and yehY [SFxv_2446] and osmF [SFxv_2447]

126. Glycine betaine transport via proton symport (periplasm)
   Glycine betaine [periplasm] + H+ [periplasm] -> Glycine betaine [cytosol] + H+ [cytosol]
   Genes: proP [SFxv_4486]

127. D-glucarate transport via proton symport, reversible (periplasm)
   D-Glucarate [periplasm] + H+ [periplasm] <-> D-Glucarate [cytosol] + H+ [cytosol]
   Genes: garP [SFxv_3474] or gudP [SFxv_3074]

128. Sn-Glycerol 2-phosphate transport via ABC system (periplasm)
   ATP [cytosol] + Glycerol 2-phosphate [periplasm] + H2O [cytosol] -> ADP [cytosol] + Glycerol 2-phosphate [cytosol] + H+ [cytosol] + Phosphate [cytosol]
   Genes: ugpA [SFxv_3786] and ugpB [SFxv_3787] and ugpC [SFxv_3784] and ugpE [SFxv_3785]

129. Sn-Glycerol 3-phosphate transport via ABC system (periplasm), EC 3.6.3.20
   ATP [cytosol] + Glycerol 3-phosphate [periplasm] + H2O [cytosol] -> ADP [cytosol] + Glycerol 3-phosphate [cytosol] + H+ [cytosol] + Phosphate [cytosol]
   Genes: ugpA [SFxv_3786] and ugpB [SFxv_3787] and ugpC [SFxv_3784] and ugpE [SFxv_3785]

130. Glycerol-3-phosphate : phosphate antiporter (periplasm)
   Glycerol 3-phosphate [periplasm] + Phosphate [cytosol] -> Glycerol 3-phosphate [cytosol] + Phosphate [periplasm]
   Genes: glpT [SFxv_2563]

131. D-glucuronate transport via proton symport, reversible (periplasm)
   D-Glucuronate [periplasm] + H+ [periplasm] <-> D-Glucuronate [cytosol] + H+ [cytosol]
   Genes: exuT [SFxv_3440]

132. D-glycerate transport via proton symport, reversible (periplasm)
   (R)-Glycerate [periplasm] + H+ [periplasm] <-> (R)-Glycerate [cytosol] + H+ [cytosol]
   Genes: gudP [SFxv_3074] or garP [SFxv_3474]

133. D-glucose transport via ABC system (periplasm), EC 3.6.3.17
   ATP [cytosol] + D-Glucose [periplasm] + H2O [cytosol] -> ADP [cytosol] + D-Glucose [cytosol] + H+ [cytosol] + Phosphate [cytosol]
   Genes: mglA [SFxv_2466] and mglB [SFxv_2467] and mglC [SFxv_2465]

134. D-glucose transport via PEP:Pyr PTS (periplasm)
   D-Glucose [periplasm] + Phosphoenolpyruvate [cytosol] -> D-Glucose 6-phosphate [cytosol] + Pyruvate [cytosol]
   Genes: (crr [SFxv_2721] and malX [SFxv_1847] and ptsH [SFxv_2719] and ptsI [SFxv_2720]) or (crr [SFxv_2721] and ptsG [SFxv_1257] and ptsH [SFxv_2719] and ptsI [SFxv_2720]) or (manX [SFxv_1598] and manY [SFxv_1597] and manZ [SFxv_1596] and ptsH [SFxv_2719] and ptsI [SFxv_2720])

135. D-glucose transport in via proton symport (periplasm)
   D-Glucose [periplasm] + H+ [periplasm] -> D-Glucose [cytosol] + H+ [cytosol]
   Genes: galP [SFxv_3215]

136. Glycolate transport via proton symport, reversible (periplasm)
   Glycolate [periplasm] + H+ [periplasm] <-> Glycolate [cytosol] + H+ [cytosol]
   Genes: lldP [SFxv_3970] or glcA [SFxv_3308]

137. Glycolate transport via sodium symport (periplasm)
   Glycolate [periplasm] + Sodium [periplasm] -> Glycolate [cytosol] + Sodium [cytosol]
   Genes: actP [SFxv_4504]

138. Glycerol transport via channel (periplasm)
   Glycerol [cytosol] <-> Glycerol [periplasm]
   Genes: glpF [SFxv_4366] (can also be spontaneous)

139. Glycine transport in via proton symport (periplasm)
   Glycine [periplasm] + H+ [periplasm] -> Glycine [cytosol] + H+ [cytosol]
   Genes: cycA [SFxv_4667]

140. Glycine transport in via proton symport (periplasm)
   Glycine [periplasm] + H+ [periplasm] <-> Glycine [cytosol] + H+ [cytosol]

141. L-histidine transport via ABC system (periplasm), EC 3.6.3.21
   ATP [cytosol] + H2O [cytosol] + L-Histidine [periplasm] -> ADP [cytosol] + H+ [cytosol] + L-Histidine [cytosol] + Phosphate [cytosol]
   Genes: hisJ [SFxv_2630] and hisM [SFxv_2628] and hisP [SFxv_2627] and hisQ [SFxv_2629]

142. L-histidine reversible transport via proton symport (periplasm)
   H+ [periplasm] + L-Histidine [periplasm] <-> H+ [cytosol] + L-Histidine [cytosol]
   Genes: aroP [SFxv_0115]

143. L-isoleucine transport via ABC system (periplasm)
   ATP [cytosol] + H2O [cytosol] + L-Isoleucine [periplasm] -> ADP [cytosol] + H+ [cytosol] + L-Isoleucine [cytosol] + Phosphate [cytosol]
   Genes: livF [SFxv_3788] and livG [SFxv_3789] and livH [SFxv_3791] and livJ [SFxv_3794] and livM [SFxv_3790]

144. L-isoleucine reversible transport via proton symport (periplasm)
   H+ [periplasm] + L-Isoleucine [periplasm] <-> H+ [cytosol] + L-Isoleucine [cytosol]
   Genes: brnQ [SFxv_0378]

145. Indole transport via proton symport, reversible (periplasm)
   H+ [periplasm] + Indole [periplasm] <-> H+ [cytosol] + Indole [cytosol]
   Genes: mtr [SFxv_3514]

146. L-homoserineserine efflux via proton symport
   H+ [periplasm] + L-Homoserine [cytosol] -> H+ [cytosol] + L-Homoserine [periplasm]
   Genes: rhtA [SFxv_0832] or rhtB [SFxv_4253]

147. Na+/myo-inositol symporter (periplasm)
   Myo-Inositol [periplasm] + Sodium [periplasm] -> Myo-Inositol [cytosol] + Sodium [cytosol]
   Genes: yidK [SFxv_4113]

148. Inosine transport in via proton symport (periplasm)
   H+ [periplasm] + Inosine [periplasm] -> H+ [cytosol] + Inosine [cytosol]
   Genes: nupG [SFxv_3242]

149. Hypoxanthine transport (periplasm)
   Hypoxanthine [periplasm] <-> Hypoxanthine [cytosol]

150. Isethionate transport via ABC system (periplasm)
   ATP [cytosol] + H2O [cytosol] + Isethionic acid [periplasm] -> ADP [cytosol] + H+ [cytosol] + Isethionic acid [cytosol] + Phosphate [cytosol]
   Genes: tauA [SFxv_0267] and tauB [SFxv_0266] and tauC [SFxv_0265]

151. KDO(2)-lipid IV A transport via ABC system (periplasm)
   ATP [cytosol] + H2O [cytosol] + KDO(2)-lipid IV(A) [cytosol] -> ADP [cytosol] + H+ [cytosol] + KDO(2)-lipid IV(A) [periplasm] + Phosphate [cytosol]
   Genes: msbA [SFxv_0985]

152. L-alanyl-D-glutamate transport in via proton symport (periplasm)
   L-alanine-D-glutamate [periplasm] + H+ [periplasm] -> L-alanine-D-glutamate [cytosol] + H+ [cytosol]
   Genes: tppB [SFxv_1861] or yhiP [SFxv_3843] or ybgH [SFxv_0648]

Subsystem: Transport, Inner Membrane